MNXR173564: D-Galactose:NAD+ 1-oxidoreductase

Reaction: NADH (MNXM10) + H(+) (MNXM1) + D-galactono-1,5-lactone (MNXM2655) = beta-D-galactose (MNXM112) + NAD(+) (MNXM8)
Mass and charge balanced.
EC numbers: 1.1.1.121 (aldose 1-dehydrogenase (NAD(+)))

The same reaction in each source database:
- ModelSEED rxn15742 (D-Galactose:NAD+ 1-oxidoreductase; R08544): NAD + beta D-Galactose = NADH + H+ + D-Galactono-1,5-lactone
